Gac1p/Glc7p complex
Organism: Saccharomyces cerevisiae S288C
Source: CYC2008 curated catalogue

Subunits:
GAC1
GLC7

Method: Two-hybrid,Affinity Capture-Western
References: PMID 11459182